REV1 (REV1 homolog (S. cerevisiae))
Signalling relations curated in SPIKE. Organism: Homo sapiens.

- Upstream: FANC(A-B-C-E-F-G-L-M) activates (+) REV1 by physical interaction [Takata 2009, PMID 19622405]
- Upstream: POLH activates (+) REV1 by physical interaction [Akagi 2009, PMID 19157994]
- Downstream: REV1 activates (+) the regulation of TLS by REV3L by mrna stability, acting on REV3L [Sz?ts 2008, PMID 18953031]
- Interacts with: POLM (IP) [PMID 15189446]; MAD2L2 (Y2H) [PMID 11485998]; FHL2 (IP) [PMID 10906324, 16713569]; POLQ (IP) [PMID 15189446]; PCNA [PMID 20074045]; POLK (IP) [PMID 15189446]